Organism: Homo sapiens

Components:
1. PHF1 (PHD finger protein 1, UniProt O43189)
2. EED (Polycomb protein EED, UniProt O75530), 1 copy
3. SUZ12 (Polycomb protein SUZ12, UniProt Q15022)
4. EZH2 (Histone-lysine N-methyltransferase EZH2, UniProt Q15910), 1 copy
5. RBBP7 (Histone-binding protein RBBP7, UniProt Q16576)
6. LCOR (Ligand-dependent corepressor, UniProt Q96JN0)

EC: 2.1.1.356
Rhea reactions: RHEA:60292
Reactome: R-HSA-5084089
PDB structures: 5H19, 6LO2, 5H24, 5H25, 5WG6, 6U4Y, 7QJU, 5H17, 5H15, 5H14, 5GSA
Evidence: biological system reconstruction evidence based on inference from background scientific knowledge used in manual assertion (ECO:0005547)
References: PMID 33514705, PMID 35800061

Complex: Polycomb repressive complex 2.1, EZH2-RBBP7-PCL1-PALI1 variant
Complex Portal accession: CPX-2311
Also called: ESC/E(Z) complex; PRC2.1 complex

Histone-lysine N-methyltransferase which trimethylates Lys-10 (H3K9me3) and Lys-28 on histone H3 (H3K27me3) leading to transcriptional silencing of genes critical for development and stem cell differentiation. Also mediates mono and dimethylation of H3K27. PRC2 is preferably targeted to CpG islands in cells. EZH2, rather than EZH1, appears to be the main PRC2 methyltransferase and is responsible for the deposition of most H3K27me3 marks

Properties: The core of PRC2 is organized into an upper catalytic lobe comprised of EZH1/2, EED, and the C-terminus of SUZ12, and a lower regulatory lobe containing RBBP4/7 and the N-terminus of SUZ12.

Gene Ontology: negative regulation of transcription by RNA polymerase II (GO:0000122); nucleus (GO:0005634); heterochromatin formation (GO:0031507); ESC/E(Z) complex (GO:0035098); histone methyltransferase activity (H3-K27 specific) (GO:0046976)